Reaction catalysed:
- (8S)-8-amino-7-oxononanoate + L-lysine = (7R,8S)-7,8-diammoniononanoate + (S)-2-amino-6-oxohexanoate
Rhea reactions: (8S)-8-amino-7-oxononanoate + L-lysine = (7R,8S)-7,8-diammoniononanoate + (S)-2-amino-6-oxohexanoate (RHEA:26329)
Cofactors recorded on its proteins: pyridoxal 5'-phosphate (1)
Pathways recorded on its proteins:
- Cofactor biosynthesis; biotin biosynthesis; 7,8-diaminononanoate from 8-amino-7-oxononanoate (Lys route) (1)

Swiss-Prot proteins (1 in 1 organisms):
- Bacillus subtilis (strain 168): bioK (P53555)

This is EC 2.6.1.105, lysine--8-amino-7-oxononanoate transaminase.
Other names: DAPA aminotransferase
Class: Transferases (EC 2.-.-.-) > Transferring nitrogenous groups (EC 2.6.-.-) > Transaminases (EC 2.6.1.-)
Comments:
- Participates in the pathway for biotin biosynthesis.
- The enzyme from the bacterium Bacillus subtilis cannot use S-adenosyl-L-methionine as amino donor and catalyzes an alternative reaction for the conversion of 8-amino-7-oxononanoate to 7,8-diaminononanoate (cf. EC 2.6.1.62).
- Formerly EC 2.6.1.n2.
